Text mining of the figure suggests these Homo sapiens genes: HRAS, RASA1, KRAS, NRAS, SLC2A4RG

Caption: Simplified diagram on the regulation of the RAS superfamilty of small GTPases and the role of NF1. RAS proteins become active versus inactive if bound to GTP and GDP, respectively. Extracellular growth factor signals (red circle) are transmitted through growth factor receptors (light blue) to guanine nucleotide exchange factors (GEF), which activate RAS (red) by exchanging GDP for GTP. In contrast, GTPase activating proteins, including NF1, tend to keep RAS proteins in their inactive state (light blue). Please note the promiscuity of RAS signaling which activate several signaling pathways, including the MAPK as well as the PI3K-Akt pathway.
Paper: Targeted Therapies in Melanoma. Stergios J. Moschos, et al. Surg Oncol Clin N Am. ;24(2):347-358. PMC4494792, F4
Pathway figure: Simplified diagram on the regulation of the RAS superfamilty of small GTPases and the role of NF1
